Naphtho[1,2-b]fluoranthene
KEGG compound C19465
Also called: Indeno[1,2,3-hi]chrysene

[Properties]
Formula: C24H14
Exact mass: 302.1096
Mol weight: 302.368

[Cross-references]
CAS: 111189-32-3
PubChem: 124490137
ChEBI: 82497
